# ING4
Organism: Homo sapiens

Complexes listed under this subunit:
- ING4 x2 [PDB; PDB:2pnx, PDB:4afl]